IKBKE: innate immunity interactions
Curated in InnateDB. Organism: Homo sapiens.

IKBKE physically associates with NMRAL1 (physical association). anti tag coimmunoprecipitation, epithelial cell, embryonic kidney cell line, PMID 24763515
IKBKE physically associates with TRAF3 (physical association). anti tag coimmunoprecipitation, epithelial cell, embryonic kidney cell line, PMID 24763515
TRIM6 physically associates with IKBKE (physical association). coimmunoprecipitation, dendritic cell, peripheral blood mononuclear cell, PMID 24882218
TRIM6 physically associates with IKBKE (physical association). coimmunoprecipitation, epithelial cell, embryonic kidney cell line, PMID 24882218
TRIM6 physically associates with IKBKE (physical association). pull down, epithelial cell, embryonic kidney cell line, PMID 24882218